Coenzyme A Biosynthesis

ModelSEED biochemistry holds 18 reactions in this class.

Broader classes: Cofactor, Prosthetic Group, Electron Carrier, and Vitamin Biosynthesis

Pathways whose reactions all fall in this class (8):
- β-alanine biosynthesis II (6 reactions)
- β-alanine biosynthesis III (1 reactions)
- coenzyme A biosynthesis I (prokaryotic) (4 reactions)
- coenzyme A biosynthesis II (eukaryotic) (4 reactions)
- phosphopantothenate biosynthesis I (6 reactions)
- superpathway of coenzyme A biosynthesis I (bacteria) (11 reactions)
- superpathway of coenzyme A biosynthesis II (plants) (16 reactions)
- superpathway of coenzyme A biosynthesis III (mammals) (6 reactions)